Relations of Homo sapiens PORCN in Comparative Toxicogenomics Database, through Pathway Commons
This database curates links between chemicals and genes. Its gene-to-gene pairs are inferred by rule, often only because both genes are linked to the same chemical, so the cited papers may not show a direct effect.

PORCN has its expression controlled by TGFB1 [PMID 30165855].
PORCN is affected by 17beta-estradiol [PMID 20660070, 30165855]; Arsenic [PMID 28615018]; CGP 52608 [PMID 28238834]; all-trans-retinoic acid [PMID 33167477]; aristolochic acid A [PMID 33212167]; benzo[a]pyrene [PMID 27901495]; cadmium atom [PMID 35301059]; cisplatin [PMID 27392435]; disodium selenite [PMID 18175754, 24383545]; doxorubicin [PMID 29803840]; methyl methanesulfonate [PMID 23649840, 26011545]; nickel sulfate [PMID 16780908]; palbociclib [PMID 22869556]; paracetamol [PMID 22230336]; phenobarbital [PMID 19136022, 19159669]; progesterone [PMID 20660070]; sunitinib [PMID 31533062]; titanium dioxide [PMID 23825117].
PORCN is in a complex with RORA.